Pathway figure: Multifaceted ATPase Inhibitory Factor 1 (IF1) in Energy Metabolism Reprogramming and Mitochondrial Dysfunction: A New Player in Age-Associated Disorders?
Paper: The Multifaceted ATPase Inhibitory Factor 1 (IF1) in Energy Metabolism Reprogramming and Mitochondrial Dysfunction: A New Player in Age-Associated Disorders?. Emilia Gore, et al. Antioxid Redox Signal.  August 2022;37(4-6):370-393. PMC9398489, F4

Caption: IF1 and mitochondrial fitness. (a) Cellular adaptation to stress and tumorigenesis—IF1-mediated mild mitochondrial ROS production has a protective role by promoting stress adaptation, survival, and proliferation through the activation of the NF-κB pathway, Nrf2 pathway, Bcl-xl, AMPK, and Akt; this mechanism can act as a physiological cellular response, but it can contribute to tumorigenesis. (b) Metabolic by-products: NAD+/NADH redox state and α-ketoglutarate: In primary human skeletal cells that overexpressed IF, the decreased ratio of NAD+/NADH was observed, together with a decrease in the cellular level of α-ketoglutarate and impaired fatty acid oxidation. (c) Mitochondrial cristae remodeling—IF1 can have a beneficial role in the density of mitochondrial cristae by promoting the dimerization of the ATP synthase; however, several studies disprove this hypothesis. (d) Mitophagy—Under conditions of mitochondrial depolarization induced by CCCP (a widely used inducer of mitophagy), the hydrolytic activity of ATP synthase promoted the loss of ΔΨm and subsequent PINK1 accumulation and Parkin recruitment, followed by mitophagy; this process is inhibited in the absence of IF1 in cells. Akt, protein kinase b; AMPK, 5′ AMP-activated protein kinase; CCCP, carbonyl cyanide m-chlorophenyl hydrazone; Nrf2, NF-E2 p45-related factor 2; PINK1, phosphatase and tensin homolog (PTEN)-induced kinase 1; PTEN, phosphatase and tensin homolog. Color images are available online.
